Reaction: 4-Nitrophenyl-alpha-D-maltoheptaoside-4,6-O-ethylidene (MNXM162906) + H2O (WATER) = 4,6-O-Ethylidene-alpha-D-maltopentaoside (MNXM166292) + 4-Nitrophenyl-alpha-D-maltoside (MNXM166456)
Not balanced or not checked.

The same reaction in each source database:
- SABIO-RK: H2O + 4-Nitrophenyl-alpha-D-maltoheptaoside-4,6-O-ethylidene = 4,6-O-Ethylidene-alpha-D-maltopentaoside + 4-Nitrophenyl-alpha-D-maltoside

Names: alpha-amylase
EC numbers: 3.2.1.1 (alpha-amylase)
Source identifiers: SABIO-RK 6900
MetaNetX MNXR133038
